Cyometrinil
KEGG compound C19117

[Properties]
* Formula: C10H7N3O
* Exact mass: 185.0589
* Mol weight: 185.18

[Classification]
* Pesticides > Obsolete pesticides > Herbicides > Others

[Cross-references]
* CAS: 78370-21-5
* PubChem: 124489789
